iRhto1108C (BioModels MODEL2408140001): Glycosaminoglycan biosynthesis - chondroitin sulfate / dermatan sulfate
Organism: an unnamed organism
1 reaction and 1 gene.
The model assigns no subsystems; reactions are grouped by the KEGG pathway of their KEGG reaction, so a group may be only a fragment of its pathway.

- (Gal)2 (Xyl)1 (Ser)1 + UDP-D-glucuronate <=> (Gal)2 (GlcA)1 (Xyl)1 (Ser)1 + UDP in the endoplasmic reticulum. O-glycan synthesis, 3-beta-glucuronosyltransferase (B3GAT1) (EC 2.4.1.135), encoded by rt2574. KEGG R05928.